Fenclonine
Rattus norvegicus, Comparative Toxicogenomics Database, MeSH D010134

Fenclonine results in decreased expression of mRNA:
- Ptch1, Smo (PMID 19429033)
